Pathway figure: Cannabinoid signaling pathways affecting neuronal extension length
Paper: Cannabinoid receptor subtype influence on neuritogenesis in human SH-SY5Y cells. Erica L. Lyons, et al. Mol Cell Neurosci. ;109:103566-103566. PMC7736467, F6
Candidate Homo sapiens genes, from OCR of the figure and alias matching: RHOA, STAT3, SRC, BRCA1, PAX6

Caption: Studies that observed a RhoA to ROCK mediated neuronal projection length decrease uniformly employed primary cells isolated from rodent E 14–17 brain cortex, and may support the idea of a multi cell type collaborative signaling pathway that could not be observed in purely neuronal culture such as our SH-SY5Y human neuroblastoma. Studies using either a neuroblastoma cell line or isolation of primary neurons consistently reported that CB1 stimulation increased extension length. References: 1. (; ; ), 2. (; ; ), 3. (), 4. (), 5. (), 6. (; ) 7. (), 8. (), 9. (), 10. (), 11. (), 12. (), 13. (), 14. (), 15. (), 16. (), 17. (), 18. (), 19. ().
